Pathway figure: HIPPO Pathway Members Restrict SOX2 to the Inner Cell Mass Where It Promotes ICM Fates in the Mouse Blastocyst
Paper: HIPPO Pathway Members Restrict SOX2 to the Inner Cell Mass Where It Promotes ICM Fates in the Mouse Blastocyst. Eryn Wicklow, et al. PLoS Genet. 2014 Oct;10(10):e1004618. PMC4207610, F7
Text mining of the figure suggests these Homo sapiens genes: CDX2, SOX2, NANOG, FGF4, GATA6
Text mining of the figure suggests these Mus musculus genes: Cdx2, Sox2, Nanog, te, epi, Fgf4, Gata6

Caption: A) At the 16-cell stage, when ICM progenitors first arise, HIPPO pathway members regulate expression of TE (Cdx2) and ICM (Sox2) genes in parallel. At this stage, OCT4 and NANOG are still expressed ubiquitously. B) In the blastocyst, Sox2 expression is restricted to EPI cells by FGFR/MEK signaling. In EPI cells, SOX2 helps promote expression of Fgf4, which signals to neighboring cells to induce expression of PE genes. In PE cells, MAPK promotes PE gene expression in an Oct4-dependent manner , , , and represses expression of Sox2 and Nanog in PE cells either directly or indirectly. C) In the late blastocyst, SOX2 helps maintain expression of pluripotency genes, and FGF4, or other signals from EPI, maintain expression of PE genes in neighboring cells.
